ATR-HDAC2 complex
Homo sapiens, CORUM

The ATR-HDAC2 complex is a robust biochemical entity that withstands ammonium sulfate precipitation and anion exchange chromatography.

Functions: DNA topological change; protein acetylation; protein deacetylation; chromosome organization
Purification: affinity chromatography technology; coimmunoprecipitation
Reference: PMID 10545197

Subunits (2):
- ATR (ATR checkpoint kinase): Serine/threonine-protein kinase ATR
- HDAC2 (histone deacetylase 2): Histone deacetylase 2
